Organism: Ginkgo biloba (Ginkgo) (Maidenhair tree)

Sub-pathway: pyruvate from D-glyceraldehyde 3-phosphate
Step 1 of 5: Glyceraldehyde-3-phosphate dehydrogenase, cytosolic, UniProt Q39769, EC 1.2.1.12
  D-glyceraldehyde 3-phosphate + phosphate + NAD(+) = (2R)-3-phospho-glyceroyl phosphate + NADH + H(+) [RHEA:10300]
  Location: Cytoplasm

Pathway: glycolysis (carbohydrate degradation) in Ginkgo biloba (Ginkgo) (Maidenhair tree).
